Naproxen Action Pathway
Source: PathBank, through Pathway Commons. Organism: Homo sapiens.
Pathway Commons derived these pairs by rule from the database's reactions. Any PMIDs belong to those reactions, and may not test the pair.

Network:
ALOX15 catalyses a step that precedes the step catalysed by GPX1 [PMID 1662607, 2217179, 2318885, 2377602, 2501828, 6816802 and 6 more].
ALOX5 catalyses a step that precedes the step catalysed by GPX1 [PMID 3006030, 3118366, 3164719, 6816802, 8428933, 10549853 and 3 more]; LTA4H [PMID 1897988, 2995393, 3006030, 3118366, 3164719, 6322165 and 13 more].
PLA2G4B catalyses a step that precedes the step catalysed by ALOX12, ALOX15, ALOX15B, ALOX5.
PTGDS catalyses a step that precedes the step catalysed by AKR1C3 [PMID 8093029].
PTGS1 catalyses a step that precedes the step catalysed by PTGES [PMID 1907252, 10922363, 11847219, 14511332]; PTGIS [PMID 1380156, 1907252, 2120373, 2491846, 4514999, 7947975 and 4 more]; PTGS2 [PMID 1380156, 4514999, 4521806, 4776443, 7947975, 9139685 and 9 more]; TBXAS1 [PMID 945611, 1380156, 1907252, 4514999, 7925341, 7947975 and 4 more].
PTGS2 catalyses a step that precedes the step catalysed by PTGES [PMID 1907252, 10922363, 11847219, 14511332, 16373578]; PTGIS [PMID 1380156, 1907252, 2120373, 2491846, 4514999, 7947975 and 5 more]; PTGS1 [PMID 1380156, 4514999, 4521806, 4776443, 7947975, 9139685]; TBXAS1 [PMID 945611, 1380156, 4514999, 7925341, 7947975, 9139685 and 4 more].
5-HPETE is consumed under control of ALOX5, GPX1.
Each of Lecithin, PC(14:0/20:4(5Z,8Z,11Z,14Z)), 1-myristoyl-sn-glycero-3-phosphocholine is consumed under control of PLA2G4B.
11,12-EET is consumed under control of EPHX2.
dioxygen is consumed under control of CYP2U1, CYP4A11, CYP4F8.
prostaglandin E2 is consumed under control of CBR1 [PMID 7005231, 18493841].
prostaglandin H2 is consumed under control of PRXL2B [PMID 18006499, 20950588]; PTGDS [PMID 20667974]; PTGES [PMID 10922363, 12835322, 18682561]; PTGIS [PMID 15115769, 17641676]; TBXAS1 [PMID 7925341, 11297515, 11465543, 18264100].
prostaglandin D2 is consumed under control of AKR1C3 [PMID 3862115, 15047184, 19010312, 19997560, 20036328].
15(S)-HPETE is consumed under control of CYP2C8; GPX1 [PMID 2501828].
leukotriene B4 is consumed under control of CYP4F2 [PMID 9539102, 9799565].
leukotriene A4 is consumed under control of LTA4H [PMID 2995393, 6490615]; LTC4S [PMID 7937884, 8052639].
arachidonic acid is consumed under control of ALOX12B [PMID 30258081]; ALOX12 [PMID 17027136]; ALOX15B, CYP2E1, CYP2J2, CYP2U1, CYP4F8, PLA2G4B; ALOX15 [PMID 8305483, 23872364]; ALOX5 [PMID 18295198, 18951527, 30258081]; CYP2B6, CYP2C8 [PMID 12675279]; CYP4A11, CYP4F3 [PMID 30259074]; PTGS1 [PMID 9266823, 10718109, 12538810, 12545150, 16141368, 20933508]; PTGS2 [PMID 8621535, 9266823, 10718109, 12538810, 18297109, 21857970 and 1 more].
glutathione is consumed under control of GPX1 [PMID 10833429, 10919671, 12398934, 12829378, 23152058, 25047527]; LTC4S.
leukotriene C4 is consumed under control of GGT1 [PMID 6122208, 21447318].
prostaglandin G2 is consumed under control of PTGS1, PTGS2 [PMID 1380156, 4514999, 7947975, 9139685].
Each of 11H-14,15-EETA, 15H-11,12-EETA is consumed under control of CYP2C8.
Each of 14,15-EET, 5,6-EET, 8,9-EET is consumed under control of EPHX2 [PMID 12468260, 15096040].
5-HPETE is used to produce 5(S)-HETE, glutathione disulfide, leukotriene A4.
Each of Lecithin, PC(14:0/20:4(5Z,8Z,11Z,14Z)) is used to produce 1-myristoyl-sn-glycero-3-phosphocholine, arachidonic acid.
11,12-EET is used to produce (5Z,8Z,14Z)-11,12-dihydroxyicosatrienoic acid.
dioxygen is used to produce 20-HETE, water.
prostaglandin E2 is used to produce prostaglandin F2alpha [PMID 7005231, 18493841]; prostaglandin A2 [PMID 2717650, 5903721].
prostaglandin I2 is used to produce 6-oxoprostaglandin F1alpha [PMID 15115769].
prostaglandin H2 is used to produce prostaglandin E2 [PMID 10922363, 12835322, 18682561]; prostaglandin I2 [PMID 15115769, 17641676]; prostaglandin F2alpha [PMID 10622721, 14979715, 16475787, 18006499, 20950588]; prostaglandin D2 [PMID 11672424, 12627223, 20667974]; thromboxane A2 [PMID 7925341, 11465543].
prostaglandin D2 is used to produce prostaglandin J2 [PMID 11907120]; 11-epi-prostaglandin F2alpha [PMID 3862115, 15047184].
12(S)-HPETE is used to produce 12(S)-HETE [PMID 6816802, 8428933, 11115402]; 12-oxo-ETE.
thromboxane A2 is used to produce thromboxane B2 [PMID 1059088, 11297515].
15(S)-HPETE is used to produce 15(S)-HETE [PMID 2501828]; 11H-14,15-EETA, 15H-11,12-EETA, 5,6-Ep-15S-HETE, glutathione disulfide.
20-hydroxy-leukotriene B4 is used to produce 20-hydroxy-20-oxoleukotriene B4.
leukotriene B4 is used to produce 20-hydroxy-leukotriene B4 [PMID 9539102, 9799565]; 12-dehydro-leukotriene B4 [PMID 8394361, 8576264, 9461497].
leukotriene A4 is used to produce leukotriene B4 [PMID 2995393, 6490615]; leukotriene C4 [PMID 7937884, 8052639].
arachidonic acid is used to produce 11,12-EET, 12(R)-HPETE, 12(S)-HPETE, 14,15-EET, 15(S)-HPETE, 16(R)-HETE, 19(S)-HETE, 20-HETE, 5,6-EET, 5-HPETE, 8(S)-HPETE, 8,9-EET, 8beta-prostane, Lecithin, PC(14:0/20:4(5Z,8Z,11Z,14Z)), prostaglandin G2, water.
glutathione is used to produce 15(S)-HETE, 5(S)-HETE, glutathione disulfide, leukotriene C4.
leukotriene C4 is used to produce L-glutamic acid; leukotriene D4 [PMID 6122208, 21447318].
prostaglandin J2 is used to produce 13,14-dihydro-Delta(12)-prostaglandin J2 [PMID 11907120].
prostaglandin C2 is used to produce prostaglandin B2 [PMID 234423, 11301410].
prostaglandin G2 is used to produce prostaglandin H2 [PMID 1380156, 4514999, 7947975, 9139685].
prostaglandin A2 is used to produce prostaglandin C2 [PMID 234423, 11301410].
13,14-dihydro-Delta(12)-prostaglandin J2 is used to produce 15-deoxy-Delta(12,14)-prostaglandin J2 [PMID 11907120].
6-oxoprostaglandin F1alpha is used to produce 6-oxoprostaglandin E1.
5(S)-HETE is used to produce 5-oxo-ETE [PMID 1326548].
thromboxane B2 is used to produce 11-dehydro-thromboxane B2 [PMID 3461463, 3823488, 8200461].
8beta-prostane is used to produce 2,3-dinor-8-epi-prostaglandin F1alpha, 2,3-dinor-8-epi-prostaglandin F2alpha.
11H-14,15-EETA is used to produce 11,14,15-trihydroxy-(5Z,8Z,12E)-icosatrienoic acid.
12(R)-HPETE is used to produce 12(R)-HETE [PMID 6816802, 8428933, 11115402].
14,15-EET is used to produce (5Z,8Z,11Z)-14,15-dihydroxyicosatrienoic acid [PMID 12468260, 15096040].
15H-11,12-EETA is used to produce 11,12,15-THETA.
5,6-EET is used to produce 5,6-DHET [PMID 12468260, 15096040].
8(S)-HPETE is used to produce 8(S)-HETE.
8,9-EET is used to produce (5Z,11Z,14Z)-8,9-dihydroxyicosatrienoic acid [PMID 12468260, 15096040].
5,6-Ep-15S-HETE is used to produce leukotriene A4.
1-myristoyl-sn-glycero-3-phosphocholine is used to produce Lecithin, PC(14:0/20:4(5Z,8Z,11Z,14Z)).
AKR1C3 controls production of 11-epi-prostaglandin F2alpha [PMID 3862115, 15047184].
ALOX12 controls production of 12(S)-HPETE [PMID 2217179, 2318885, 2377602, 8334154].
ALOX12B controls production of 12(R)-HPETE [PMID 9618483].
ALOX15 controls production of 15(S)-HPETE [PMID 1662607, 8334154, 11839751, 17662651, 18570379].
ALOX15B controls production of 8(S)-HPETE.
ALOX5 controls production of 5-HPETE; leukotriene A4 [PMID 3006030, 3118366, 3164719].
CBR1 controls production of prostaglandin F2alpha [PMID 7005231, 18493841].
CYP2B6 controls production of 11,12-EET [PMID 8651708]; 14,15-EET, 5,6-EET, 8,9-EET [PMID 8631948, 8651708, 8913342, 11451964].
CYP2C8 controls production of 11,12,15-THETA, 11,14,15-trihydroxy-(5Z,8Z,12E)-icosatrienoic acid, 11H-14,15-EETA, 15H-11,12-EETA, 16(R)-HETE.
Each of CYP2E1, CYP2J2 controls production of 19(S)-HETE.
CYP2U1 controls production of 19(S)-HETE, water; 20-HETE [PMID 9618440, 12432928, 14660610, 15258110, 15611369].
CYP4A11 controls production of water; 20-HETE [PMID 9618440, 12432928, 14660610, 15258110, 15611369, 30259074].
CYP4F2 controls production of 20-hydroxy-leukotriene B4 [PMID 9539102, 9799565].
CYP4F3 controls production of 20-HETE [PMID 30259074].
CYP4F8 controls production of 20-HETE, water.
EPHX2 controls production of (5Z,11Z,14Z)-8,9-dihydroxyicosatrienoic acid, (5Z,8Z,11Z)-14,15-dihydroxyicosatrienoic acid, (5Z,8Z,14Z)-11,12-dihydroxyicosatrienoic acid, 5,6-DHET [PMID 12468260, 15096040].
GGT1 controls production of L-glutamic acid; leukotriene D4 [PMID 6122208, 21447318].
GPX1 controls production of 15(S)-HETE [PMID 2501828]; glutathione disulfide; 5(S)-HETE [PMID 6816802, 8428933, 10549853, 11115402].
LTA4H controls production of leukotriene B4 [PMID 2827578, 2995393, 6490615, 17371808, 20840853].
LTC4S controls production of leukotriene C4 [PMID 7937884, 8052639, 10666225].
PLA2G4B controls production of 1-myristoyl-sn-glycero-3-phosphocholine, Lecithin, PC(14:0/20:4(5Z,8Z,11Z,14Z)), arachidonic acid.
PRXL2B controls production of prostaglandin F2alpha [PMID 18006499, 20950588].
PTGDS controls production of prostaglandin D2 [PMID 20667974].
PTGES controls production of prostaglandin E2 [PMID 10922363, 12835322, 17369862, 18682561, 19428335, 20042640].
PTGIS controls production of prostaglandin I2 [PMID 15115769, 17641676].
Each of PTGS1, PTGS2 controls production of prostaglandin H2 [PMID 1380156, 4514999, 7947975, 9139685]; prostaglandin G2 [PMID 4521806, 4776443].
TBXAS1 controls production of thromboxane A2 [PMID 7925341, 11465543].
Each of 5-HPETE, 15(S)-HPETE, leukotriene A4 reacts with glutathione.
dioxygen reacts with arachidonic acid.
arachidonic acid reacts with 1-myristoyl-sn-glycero-3-phosphocholine.

Genes (29): AKR1C3, ALOX12, ALOX12B, ALOX15, ALOX15B, ALOX5, CBR1, CYP2B6, CYP2C8, CYP2E1, CYP2J2, CYP2U1, CYP4A11, CYP4F2, CYP4F3, CYP4F8, EPHX2, GGT1, GPX1, LTA4H, LTC4S, PLA2G4B, PRXL2B, PTGDS, PTGES, PTGIS, PTGS1, PTGS2, TBXAS1
Small molecules (65): (5Z,11Z,14Z)-8,9-dihydroxyicosatrienoic acid; (5Z,8Z,11Z)-14,15-dihydroxyicosatrienoic acid; (5Z,8Z,14Z)-11,12-dihydroxyicosatrienoic acid; 1-myristoyl-sn-glycero-3-phosphocholine; 11,12,15-THETA; 11,12-EET; 11,14,15-trihydroxy-(5Z,8Z,12E)-icosatrienoic acid; 11-dehydro-thromboxane B2; 11-epi-prostaglandin F2alpha; 11H-14,15-EETA; 12(R)-HETE; 12(R)-HPETE; 12(S)-HETE; 12(S)-HPETE; 12-dehydro-leukotriene B4; 12-oxo-ETE; 13,14-dihydro-Delta(12)-prostaglandin J2; 14,15-EET; 15(S)-HETE; 15(S)-HPETE; 15-deoxy-Delta(12,14)-prostaglandin J2; 15H-11,12-EETA; 16(R)-HETE; 19(S)-HETE; 2,3-dinor-8-epi-prostaglandin F1alpha; 2,3-dinor-8-epi-prostaglandin F2alpha; 20-HETE; 20-hydroxy-20-oxoleukotriene B4; 20-hydroxy-leukotriene B4; 5(S)-HETE; 5,6-DHET; 5,6-EET; 5,6-Ep-15S-HETE; 5-HPETE; 5-oxo-ETE; 6-oxoprostaglandin E1; 6-oxoprostaglandin F1alpha; 8(S)-HETE; 8(S)-HPETE; 8,9-EET; 8beta-prostane; L-glutamic acid; Lecithin; PC(14:0/20:4(5Z,8Z,11Z,14Z)); arachidonic acid; dioxygen; glutathione; glutathione disulfide; leukotriene A4; leukotriene B4; leukotriene C4; leukotriene D4; prostaglandin A2; prostaglandin B2; prostaglandin C2; prostaglandin D2; prostaglandin E2; prostaglandin F2alpha; prostaglandin G2; prostaglandin H2; prostaglandin I2; prostaglandin J2; thromboxane A2; thromboxane B2; water